Genetic and Computational Identification of a Conserved Bacterial Metabolic Module
Genetic and Computational Identification of a Conserved Bacterial Metabolic Module. Cara C. Boutte, et al. PLoS Genet. 2008 Dec;4(12):e1000310. PMC2597717, F1

Functional assignments of the catabolic genes are based on biochemical work in B. subtilis . All of the genes for this catabolic pathway are present in the C. crescentus myo-inositol catabolic locus diagrammed in , except the gene iolJ. Protein CC3250, annotated as a fructose bisphosphate aldolase, has a high similarity to IolJ of B. subtilis (BLAST score<e−40). This gene is upregulated 1.9-fold in myo-inositol relative to glucose. We propose it is the most likely candidate to carry out the enzymatic function of IolJ in C. crescentus.

Text mining of the figure suggests these Homo sapiens genes: WDTC1
